Reaction catalysed:
- 4-O-(beta-L-arabinofuranosyl-(1->2)-beta-L-arabinofuranosyl-(1->2)-beta-L-arabinofuranosyl)-(2S,4S)-4-hydroxyproline + H2O = 4-O-(beta-L-arabinofuranosyl)-(2S,4S)-4-hydroxyproline + beta-L-arabinofuranosyl-(1->2)-beta-L-arabinofuranose
Rhea reactions: 4-O-(beta-L-arabinofuranosyl-(1->2)-beta-L-arabinofuranosyl-(1->2)-beta-L-arabinofuranosyl)-(2S,4S)-4-hydroxyproline + H2O = 4-O-(beta-L-arabinofuranosyl)-(2S,4S)-4-hydroxyproline + beta-L-arabinofuranosyl-(1->2)-beta-L-arabinofuranose (RHEA:38447)

Swiss-Prot proteins (1 in 1 organisms):
- Bifidobacterium longum subsp. longum (strain ATCC 15707 / DSM 20219 / JCM 1217 / NCTC 11818 / E194b): hypBA2 (E8MGH9)

This is EC 3.2.1.187, (Ara-f)3-Hyp beta-L-arabinobiosidase.
Other names: beta-L-arabinobiosidase
Class: Hydrolases (EC 3.-.-.-) > Glycosylases (EC 3.2.-.-) > Glycosidases, i.e. enzymes hydrolyzing O- and S-glycosyl compounds (EC 3.2.1.-)
Comments:
- The enzyme, which was identified in the bacterium Bifidobacterium longum JCM1217, is specific for (Ara-f)3-Hyp, a sugar chain found in hydroxyproline-rich glyoproteins such as extensin and lectin.
- The enzyme was not able to accept (Ara-f)2-Hyp or (Ara-f)4-Hyp as substrates.
- In the presence of 1-alkanols, the enzyme demonstrates transglycosylation activity, retaining the anomeric configuration of the arabinofuranose residue.
